COX5BP6 (Homo sapiens): relations recorded in Comparative Toxicogenomics Database

COX5BP6 is affected by benzo[a]pyrene [PMID 32234424].